Pathway figure: Protective Effects of Sal B on Oxidative Stress-Induced Aging by Regulating the Keap1/Nrf2 Signaling Pathway in Zebrafish
Paper: Protective Effects of Sal B on Oxidative Stress-Induced Aging by Regulating the Keap1/Nrf2 Signaling Pathway in Zebrafish. Erzhuo Li, et al. Molecules. 2021 Sep;26(17):5239. PMC8434535, F11
Automatic matches of the figure's words to Danio rerio gene names (unchecked): ahr2, eif2ak3, eif2ak2, pkz, nrf1, gclc, cryz, eif2ak4, ggt1b, hmox1a, nqo1, gpx4b, mafk, prdx2, sod3b, sod1, keap1b, mdh1aa, keap1a, cat, sod2, gsr, txna, prdx1, glud1a, txnb, idh2, ccs, sirt3, glud1b
Automatic matches of the figure's words to Homo sapiens gene names (unchecked): EIF2AK3, EIF2AK2, BACH1, NRF1, GCLC, CRYZ, EIF2AK4, NQO1, MAFK, PRDX2, SOD1, CAT, SOD2, GSR, PRDX1, TXN, IDH2, CCS, SIRT3
Automatic matches of the figure's words to Mus musculus gene names (unchecked): Eif2ak3, Eif2ak2, Bach1, Nrf1, Gclc, Cryz, Eif2ak4, Nqo1, Mafk, Prdx2, Sod1, Cat, Sod2, Gsr, Prdx1, Idh2, Ccs, Sirt3

Caption: The protein–protein interactions of oxidative-related genes.
